Reaction: 5,6,7,8-Tetrahydrofolate + Trimethylsulfonium <-> 5-Methyltetrahydrofolate + Dimethyl sulfide (SABIO-RK)